Reaction: 9 malonyl-CoA + 18 NADPH + 4-Hydroxybenzoyl-[acp] = 9 CO2 + 18 NADP(+) + 9 CoA + 19-(4-Hydroxyphenyl)nonadecanoyl-[acp] + 9 H2O
Not balanced or not checked.
Compounds:
- malonyl-CoA (MNXM1106093; chebi:57384), C24H33N7O19P3S, charge -5, SMILES CC(C)(COP(=O)([O-])OP(=O)([O-])OC[C@H]1O[C@@H](N2C=NC3=C2N=CN=C3N)[C@H](O)[C@@H]1OP(=O)([O-])[O-])[C@@H](O)C(=O)NCCC(=O)NCCSC(=O)CC(=O)[O-]
- NADPH (MNXM738702; chebi:57783), C21H26N7O17P3, charge -4, SMILES NC(=O)C1=CN([C@@H]2O[C@H](COP(=O)([O-])OP(=O)([O-])OC[C@H]3O[C@@H](N4C=NC5=C4N=CN=C5N)[C@H](OP(=O)([O-])[O-])[C@@H]3O)[C@@H](O)[C@H]2O)C=CC1
- 4-Hydroxybenzoyl-[acp] (MNXM743674; keggC:C21505), C7H5O2S*, charge 0, SMILES [*]SC(=O)C1=CC=C(O)C=C1
- CO2 (MNXM13; chebi:16526), CO2, charge 0, SMILES O=C=O
- NADP(+) (MNXM5; chebi:58349), C21H25N7O17P3, charge -3, SMILES NC(=O)C1=CC=C[N+]([C@@H]2O[C@H](COP(=O)([O-])OP(=O)([O-])OC[C@H]3O[C@@H](N4C=NC5=C4N=CN=C5N)[C@H](OP(=O)([O-])[O-])[C@@H]3O)[C@@H](O)[C@H]2O)=C1
- CoA (MNXM727276; chebi:57287), C21H32N7O16P3S, charge -4, SMILES CC(C)(COP(=O)([O-])OP(=O)([O-])OC[C@H]1O[C@@H](N2C=NC3=C2N=CN=C3N)[C@H](O)[C@@H]1OP(=O)([O-])[O-])[C@@H](O)C(=O)NCCC(=O)NCCS
- 19-(4-Hydroxyphenyl)nonadecanoyl-[acp] (MNXM743676; keggC:C21507), C25H41O2S*, charge 0, SMILES [*]SC(=O)CCCCCCCCCCCCCCCCCCC1=CC=C(O)C=C1
- H2O (WATER; mnx:WATER), H2O, charge 0, SMILES [H]O[H]

The same reaction in each source database:
- KEGG: 4-Hydroxybenzoyl-[acp] + 9 Malonyl-CoA + 18 NADPH + 18 H+ <=> 19-(4-Hydroxyphenyl)nonadecanoyl-[acp] + 9 CO2 + 9 CoA + 18 NADP+ + 9 H2O

Names: malonyl-CoA:4-hydroxybenzoyl-[4-hydroxyphenylalkanoate synthase] malonyltransferase (4-hydroxyphenylalkanoate-forming); (4-hydroxyphenyl)alkanoate synthase
EC numbers: 2.3.1.261 ((4-hydroxyphenyl)alkanoate synthase)
Source identifiers: KEGG R11616
MetaNetX MNXR163394
